A compound

Properties
- Formula: C29H42O10
- Exact mass: 550.2778
- Mol weight: 550.64

Classification
- Phytochemical compounds > Terpenoids > Steroids > Cardanolide
- Glycosides > O-glycosides > Cardiac glycosides

Name of this compound: Aspecioside
KEGG compound C08850

Cross-references
- CAS: 101915-75-7
- PubChem: 11043
- ChEBI: 2878
- KNApSAcK: C00003604
- J-GLOBAL: J185.478J
